# 5-Hydroxymethylfurfuryl alcohol
KEGG compound C20443
Also called: 2,5-Bis(hydroxymethyl)furan

Properties:
* Formula: C6H8O3
* Exact mass: 128.0473
* Mol weight: 128.13

Reactions:
* 5-Hydroxymethyl-2-furaldehyde + NADH + H+ <=> 5-Hydroxymethylfurfuryl alcohol + NAD+ (R10218, EC 1.1.1.-)

Pathways:
* Furfural degradation (map00365)
* Microbial metabolism in diverse environments (map01120)

Cross-references:
* CAS: 1883-75-6
* PubChem: 163312180
